MNXR204690: reaction in the MetaNetX namespace

Reaction: glutathione disulfide + 4a,5-dihydroriboflavin = H(+) + riboflavin + 2 glutathione
Mass and charge balanced.
Compounds:
- glutathione disulfide (MNXM1371191; chebi:58297), C20H30N6O12S2, charge -2, SMILES [NH3+][C@@H](CCC(=O)N[C@@H](CSSC[C@H](NC(=O)CC[C@H]([NH3+])C(=O)[O-])C(=O)NCC(=O)[O-])C(=O)NCC(=O)[O-])C(=O)[O-]
- 4a,5-dihydroriboflavin (MNXM727501; chebi:8798), C17H22N4O6, charge 0, SMILES CC1=C(C)C=C2C(=C1)NC1C(=O)NC(=O)N=C1N2C[C@H](O)[C@H](O)[C@H](O)CO
- H(+) (MNXM1; mnx:PROTON), H, charge 1, SMILES [H+]
- riboflavin (MNXM270; chebi:57986), C17H19N4O6, charge -1, SMILES CC1=C(C)C=C2C(=C1)N=C1C(=O)[N-]C(=O)N=C1N2C[C@H](O)[C@H](O)[C@H](O)CO
- glutathione (MNXM490899; chebi:57925), C10H16N3O6S, charge -1, SMILES [NH3+][C@@H](CCC(=O)N[C@@H](CS)C(=O)NCC(=O)[O-])C(=O)[O-]

The same reaction in each source database:
- VMH ESHGLU2_FPe: Riboflavin + 2 Reduced glutathione => Reduced riboflavin + Oxidized glutathione
